Menaquinone biosynthesis in Bacillus cereus (strain ATCC 10987 / NRS 248)

Class: Quinol/quinone metabolism

Member: 2-succinyl-5-enolpyruvyl-6-hydroxy-3-cyclohexene-1-carboxylate synthase, gene menD (BCE_5015), UniProt Q72YK6, EC 2.2.1.9
  isochorismate + 2-oxoglutarate + H(+) = 5-enolpyruvoyl-6-hydroxy-2-succinyl-cyclohex-3-ene-1-carboxylate + CO2 [RHEA:25593]
  Cofactors: Mg(2+), Mn(2+), thiamine diphosphate
  Function: Catalyzes the thiamine diphosphate-dependent decarboxylation of 2-oxoglutarate and the subsequent addition of the resulting succinic semialdehyde-thiamine pyrophosphate anion to isochorismate to yield 2-succinyl-5-enolpyruvyl-6-hydroxy-3-cyclohexene-1-carboxylate (SEPHCHC).
  Evidence for the pathway: by sequence model
Member: 2-succinylbenzoate--CoA ligase, gene menE (BCE_5012), UniProt Q72YK9, EC 6.2.1.26
  2-succinylbenzoate + ATP + CoA = 2-succinylbenzoyl-CoA + AMP + diphosphate [RHEA:17009]
  Evidence for the pathway: by sequence model

Sub-pathway: menaquinol from 1,4-dihydroxy-2-naphthoate
Step 2 of 2: Demethylmenaquinone methyltransferase, gene menG (BCE_1640), UniProt Q73AY2, EC 2.1.1.163
  a 2-demethylmenaquinol + S-adenosyl-L-methionine = a menaquinol + S-adenosyl-L-homocysteine + H(+) [RHEA:42640]
  Evidence for the pathway: by sequence model
